Pathway figure: WWOX/HIF1A Axis Downregulation Alters Glucose Metabolism and Predispose to Metabolic Disorders
Paper: The WWOX/HIF1A Axis Downregulation Alters Glucose Metabolism and Predispose to Metabolic Disorders. Izabela Baryła, et al. Int J Mol Sci. 2022 Mar;23(6):3326. PMC8955937, F10
Possible Homo sapiens genes, matched automatically to the figure's text: HIF1A, WWOX, HK2, LDHA, PDK1, CS
Possible Mus musculus genes, matched automatically to the figure's text: Hif1a, Wwox, Hk2, Ldha, Pdk1, Cs

Caption: (top) Effect of hyperglycemia on mRNA and protein expression, and enzyme activity of genes involved in glucose transport and glycolysis pathway of 1BR.3.N fibroblast cell line in normoxia. (bottom) Effect of WWOX KO on mRNA and protein expression, and enzyme activity of genes involved in glucose transport and glycolysis pathway of 1BR.3.N fibroblast cell line in normoxia hyperglycemia condition. Based on free images from Servier Medical Art; CC BY 3.0.
